Relations of Homo sapiens MTG1 in Comparative Toxicogenomics Database, through Pathway Commons
This database curates links between chemicals and genes. Its gene-to-gene pairs are inferred by rule, often only because both genes are linked to the same chemical, so the cited papers may not show a direct effect.

MTG1 has its expression controlled by NOG [PMID 27188386].
MTG1 is affected by 17alpha-ethynylestradiol [PMID 18936297]; N(alpha)-methyl-L-tryptophan [PMID 31054353]; acrylamide [PMID 32763439]; all-trans-retinoic acid [PMID 15498508]; benzo[a]pyrene [PMID 27901495]; cannabidiol [PMID 27714895]; carbamazepine [PMID 25979313]; clothianidin [PMID 29044138]; cobalt dichloride [PMID 19320972]; coumestrol [PMID 19167446]; cyclosporin A [PMID 25562108]; dorsomorphin [PMID 27188386]; iron dichloride [PMID 35984750]; perfluorooctanoic acid [PMID 26879310]; ribonucleotide; rotenone [PMID 29955902]; sodium arsenite [PMID 25266719]; sunitinib [PMID 31533062]; tamibarotene [PMID 15498508]; tert-butyl hydroperoxide [PMID 15336504]; valproic acid [PMID 23179753, 26272509, 27188386, 28001369].